Organism: Homo sapiens

Ligands in cell-cell communication lists:
1. FST (Follistatin): listed by OmniPath ligrecextra; inhibition

Receptor: INHBB
Protein name: Inhibin beta B chain